Tetrahydrofolate interconversion in Klebsiella variicola (strain 342) (Klebsiella pneumoniae)

Class: One-carbon metabolism

Member: Bifunctional protein FolD, gene folD (KPK_4195), UniProt B5Y0K4, EC 1.5.1.5, 3.5.4.9
  (6R)-5,10-methylene-5,6,7,8-tetrahydrofolate + NADP(+) = (6R)-5,10-methenyltetrahydrofolate + NADPH [RHEA:22812]
  (6R)-5,10-methenyltetrahydrofolate + H2O = (6R)-10-formyltetrahydrofolate + H(+) [RHEA:23700]
  Evidence for the pathway: by sequence model
Member: Serine hydroxymethyltransferase, gene glyA (KPK_1246), UniProt B5XNI6, EC 2.1.2.1
  (6R)-5,10-methylene-5,6,7,8-tetrahydrofolate + glycine + H2O = (6S)-5,6,7,8-tetrahydrofolate + L-serine [RHEA:15481]
  Cofactors: pyridoxal 5'-phosphate
  Location: Cytoplasm
  Function: Catalyzes the reversible interconversion of serine and glycine with tetrahydrofolate (THF) serving as the one-carbon carrier. This reaction serves as the major source of one-carbon groups required for the biosynthesis of purines, thymidylate, methionine, and other important biomolecules. Also exhibits THF-independent aldolase activity toward beta-hydroxyamino acids, producing glycine and aldehydes, via a retro-aldol mechanism.
  Evidence for the pathway: by sequence model
